Mast2 (MGI:MGI:894676)
Organism: Mus musculus
Type: Gene Ontology causal activity model

Annotated activities:
- Mast2 has microtubule binding [PMID 8246979]
- Mast2 has protein serine/threonine kinase activity [PMID 8246979]
Other statements:
- Mast2 (located in microtubule cytoskeleton) [PMID 8246979]